A KEGG ortholog group

Reactions catalysed
  L-Proline + NAD+ <=> 1-Pyrroline-2-carboxylate + NADH + H+ (R01246)
  L-Proline + NADP+ <=> 1-Pyrroline-2-carboxylate + NADPH + H+ (R01249)

Pathways
  Arginine and proline metabolism (map00330)
  Metabolic pathways (map01100)

Functional classification
  Enzymes > 1. Oxidoreductases > 1.5  Acting on the CH-NH group of donors > 1.5.1  With NAD+ or NADP+ as acceptor > 1.5.1.49  this ortholog

The ortholog described above: 1-pyrroline-2-carboxylate reductase [NAD(P)H]
KEGG ortholog K19742
Symbol: lhpI
EC: 1.5.1.49

Cross-references
  COG: COG2423

References
  Watanabe S et al. Identification and characterization of trans-3-hydroxy-l-proline dehydratase and Delta(1)-pyrroline-2-carboxylate reductase involved in trans-3-hydroxy-l-proline metabolism of bacteria. FEBS Open Bio 4:240-50 (2014) doi:10.1016/j.fob.2014.02.010
